# SCO6280 regulon

Organism: Streptomyces coelicolor A3(2)
Source: Abasy Atlas

Activated targets (4):
- SCO6276, secreted protein: weak evidence
- SCO6273, type I polyketide synthase: weak evidence
- SCO6279, diaminobutyrate-pyruvate aminotransferase: weak evidence
- SCO6286: weak evidence
